MNXR191749: reaction in the MetaNetX namespace

Reaction: gossypol-6,6'-dimethyl ether (MNXM1106974) + a reduced two electron carrier (MNXM36) = 2 2,8-Dihydroxy-4-isopropyl-3-methoxy-6-methyl-1-naphthaldehyde (MNXM8699) + Acceptor (MNXM8975)
Not balanced or not checked.
Compounds:
- gossypol-6,6'-dimethyl ether (MNXM1106974; metacycM:CPD-9527), C32H34O8, charge 0, SMILES COC1=C(C(C)C)C2=CC(C)=C(C3=C(C)C=C4C(=C3O)C(C=O)=C(O)C(OC)=C4C(C)C)C(O)=C2C(C=O)=C1O
- a reduced two electron carrier (MNXM36; metacycM:Donor-H2), H4*, charge 0, SMILES [H][*]([H])([H])[H]
- 2,8-Dihydroxy-4-isopropyl-3-methoxy-6-methyl-1-naphthaldehyde (MNXM8699; chebi:188638), C16H18O4, charge 0, SMILES COC1=C(O)C(C=O)=C2C(O)=CC(C)=CC2=C1C(C)C
- Acceptor (MNXM8975; keggC:C00028)

The same reaction in each source database:
- ModelSEED rxn44888: Acceptor + 2 hemigossypol-6-methyl ether = gossypol-6,6'-dimethyl ether + Donor-H2
